Pathway: UMP biosynthesis via de novo pathway
Organism: Aspergillus kawachii (White koji mold) (Aspergillus awamori var. kawachi)

Class: Pyrimidine metabolism

Sub-pathway: UMP from orotate
Step 2 of 2: Orotidine 5'-phosphate decarboxylase, gene pyrG, UniProt Q96WP7, EC 4.1.1.23
  orotidine 5'-phosphate + H(+) = UMP + CO2 [RHEA:11596]
